Causal activity model. Organism: Danio rerio.

1. activity of nf1a [PMID 41582719]
   is causally upstream of or within habituation [PMID 41582719]

2. activity of nf1b [PMID 41582719]
   is causally upstream of or within habituation [PMID 41582719]

3. activity of nf1a [PMID 41582719]
   is causally upstream of or within regulation of cAMP/PKA signal transduction [PMID 41582719]

4. activity of nf1b [PMID 41582719]
   is causally upstream of or within regulation of cAMP/PKA signal transduction [PMID 41582719]

Gene products: nf1a, nf1b

Model: habituation enabled by nf1a and nf1b Drer